Curated chemical-gene interactions, Comparative Toxicogenomics Database
Organism: Rattus norvegicus

The compound results in decreased activity of protein:
- Fdps (PMID 18325729)
- Pon1 (PMID 27387541)

The compound results in increased expression of mRNA:
- Fdps, Idi1 (PMID 18325729)

Interactions in context:
- [the compound results in decreased activity of PON1 protein] which results in decreased metabolism of homocysteine thiolactone (PMID 27387541)
- [the compound results in decreased activity of PON1 protein] which results in decreased metabolism of Paraoxon (PMID 27387541)
- [the compound results in decreased activity of PON1 protein] which results in decreased metabolism of phenyl acetate (PMID 27387541)

Compound: Ibandronic Acid (MeSH D000077557)
